MNXR205489: reaction in the MetaNetX namespace

Reaction: 3-hydroxyheptanoyl-CoA (MNXM1554522) = 4 H(+) (MNXM1) + (2E)-heptenoyl-CoA (MNXM744515) + H2O (WATER)
Mass and charge balanced.
Compounds:
- 3-hydroxyheptanoyl-CoA (MNXM1554522; hmdb:HMDB0301434), C28H48N7O18P3S, charge 0, SMILES CCCCC(O)CC(=O)SCCNC(=O)CCNC(=O)C(O)C(C)(C)COP(=O)(O)OP(=O)(O)OCC1OC(N2C=NC3=C(N)N=CN=C32)C(O)C1OP(=O)(O)O
- H(+) (MNXM1; mnx:PROTON), H, charge 1, SMILES [H+]
- (2E)-heptenoyl-CoA (MNXM744515; chebi:166980), C28H42N7O17P3S, charge -4, SMILES CCCC/C=C/C(=O)SCCNC(=O)CCNC(=O)[C@H](O)C(C)(C)COP(=O)([O-])OP(=O)([O-])OC[C@H]1O[C@@H](N2C=NC3=C2N=CN=C3N)[C@H](O)[C@@H]1OP(=O)([O-])[O-]
- H2O (WATER; mnx:WATER), H2O, charge 0, SMILES [H]O[H]

The same reaction in each source database:
- VMH HMR_3199: Water + (2E)-Heptenoyl Coenzyme A => 3-Hydroxyheptanoyl Coenzyme A
